MNXR135757: Carnitine-CoA Ligase

Reaction: (R)-carnitine (MNXM1105737) + ATP (MNXM3) + CoA (MNXM727276) = ADP (MNXM40333) + (R)-carnitinyl-CoA (MNXM728470) + phosphate (MNXM9)
Mass and charge balanced.
Compounds:
- (R)-carnitine (MNXM1105737; chebi:16347), C7H15NO3, charge 0, SMILES C[N+](C)(C)C[C@H](O)CC(=O)[O-]
- ATP (MNXM3; chebi:30616), C10H12N5O13P3, charge -4, SMILES NC1=NC=NC2=C1N=CN2[C@@H]1O[C@H](COP(=O)([O-])OP(=O)([O-])OP(=O)([O-])[O-])[C@@H](O)[C@H]1O
- CoA (MNXM727276; chebi:57287), C21H32N7O16P3S, charge -4, SMILES CC(C)(COP(=O)([O-])OP(=O)([O-])OC[C@H]1O[C@@H](N2C=NC3=C2N=CN=C3N)[C@H](O)[C@@H]1OP(=O)([O-])[O-])[C@@H](O)C(=O)NCCC(=O)NCCS
- ADP (MNXM40333; chebi:456216), C10H12N5O10P2, charge -3, SMILES NC1=NC=NC2=C1N=CN2[C@@H]1O[C@H](COP(=O)([O-])OP(=O)([O-])[O-])[C@@H](O)[C@H]1O
- (R)-carnitinyl-CoA (MNXM728470; chebi:60932), C28H46N8O18P3S, charge -3, SMILES CC(C)(COP(=O)([O-])OP(=O)([O-])OC[C@H]1O[C@@H](N2C=NC3=C2N=CN=C3N)[C@H](O)[C@@H]1OP(=O)([O-])[O-])[C@@H](O)C(=O)NCCC(=O)NCCSC(=O)C[C@@H](O)C[N+](C)(C)C
- phosphate (MNXM9; chebi:43474), HO4P, charge -2, SMILES [H]OP(=O)([O-])[O-]

The same reaction in each source database:
- BiGG CRNCAL2 (Carnitine-CoA Ligase): ADP C10H12N5O10P2 + L-Carnitinyl-CoA + Phosphate = ATP C10H12N5O13P3 + Coenzyme A + L-Carnitine
- ModelSEED rxn08255 (Carnitine-CoA Ligase; CRNCAL2): ATP + CoA + Carnitine = ADP + Phosphate + Carnitinyl-CoA
